# two-component system, OmpR family, copper resistance response regulator CrdR
KEGG ortholog K29152
Symbol: crdR

Pathways
  Two-component system (map02020)
